Reaction catalysed:
- all-trans-lycopene + dimethylallyl diphosphate + H2O = dihydroisopentenyldehydrorhodopin + diphosphate
- isopentenyldehydrorhodopin + dimethylallyl diphosphate + H2O = dihydrobisanhydrobacterioruberin + diphosphate
Rhea reactions: all-trans-lycopene + dimethylallyl diphosphate + H2O = dihydroisopentenyldehydrorhodopin + diphosphate (RHEA:58188); isopentenyldehydrorhodopin + dimethylallyl diphosphate + H2O = dihydrobisanhydrobacterioruberin + diphosphate (RHEA:58192)
Pathways recorded on its proteins:
- Carotenoid biosynthesis (4)

Swiss-Prot proteins (4 in 4 organisms):
- Dietzia sp. (strain CQ4): lbtBC (A1XI30)
- Haloarcula japonica (strain ATCC 49778 / DSM 6131 / JCM 7785 / NBRC 101032 / NCIMB 13157 / TR-1): lyeJ (M0L7V9)
- Halobacterium salinarum (strain ATCC 700922 / JCM 11081 / NRC-1) (Halobacterium halobium): lye (Q9HPD9)
- Haloferax volcanii (strain ATCC 29605 / DSM 3757 / JCM 8879 / NBRC 14742 / NCIMB 2012 / VKM B-1768 / DS2) (Halobacterium volcanii): lye (D4GTV9)

This is EC 2.5.1.150, lycopene elongase/hydratase (dihydrobisanhydrobacterioruberin-forming).
Class: Transferases (EC 2.-.-.-) > Transferring alkyl or aryl groups, other than methyl groups (EC 2.5.-.-) > Transferring alkyl or aryl groups, other than methyl groups (EC 2.5.1.-)
Comments:
- The enzyme, characterized from the bacterium Dietzia sp. CQ4 and the halophilic archaea Halobacterium salinarum and Haloarcula japonica, is bifunctional.
- It catalyzes the elongation of the C40 carotenoid all-trans-lycopene by attaching an isoprene unit at C-2 as well as the hydroxylation of the previous end of the molecule.
- The enzyme acts at both ends of the substrate, and combined with the action of EC 1.3.99.37, it forms the C50 carotenoid dihydrobisanhydrobacterioruberin. cf. EC 2.5.1.149.
